MNXR183591: glutathione transferase

Reaction: H(+) (MNXM1) + chloride (MNXM735978) + (glutathion-S-yl)-bimane (MNXM818970) = glutathione (MNXM490899) + monochlorobimane (MNXM62418)
Mass and charge balanced.
Compounds:
- H(+) (MNXM1; mnx:PROTON), H, charge 1, SMILES [H+]
- chloride (MNXM735978; chebi:17996), Cl, charge -1, SMILES [Cl-]
- (glutathion-S-yl)-bimane (MNXM818970; metacycM:CPD-21160), C20H26N5O8S, charge -1, SMILES CC1=C(C)N2C(CSC[C@H](NC(=O)CC[C@H]([NH3+])C(=O)[O-])C(=O)NCC(=O)[O-])=C(C)C(=O)N2C1=O
- glutathione (MNXM490899; chebi:57925), C10H16N3O6S, charge -1, SMILES [NH3+][C@@H](CCC(=O)N[C@@H](CS)C(=O)NCC(=O)[O-])C(=O)[O-]
- monochlorobimane (MNXM62418; chebi:52158), C10H11ClN2O2, charge 0, SMILES CC1=C(C)N2C(CCl)=C(C)C(=O)N2C1=O
EC numbers: 2.5.1.18 (glutathione transferase)

The same reaction in each source database:
- MetaCyc RXN-19573: glutathione + monochlorobimane => (glutathion-S-yl)-bimane + chloride + H+
- ModelSEED rxn40642: GSH + monochlorobimane = H+ + Cl- + (glutathion-S-yl)-bimane
